A mathematical model (Homo sapiens)

Compartments: cyt (size 0.4) GO:0005829; nuc (size 0.275) GO:0005634

Species
- EpoRJAK2 [cyt]: initial 3.97505; UniProt O60674 JAK2; UniProt P19235 EPOR; UniProt P01588 EPO
- EpoRpJAK2 [cyt]: initial 0; UniProt P19235 EPOR; UniProt P01588 EPO; UniProt O60674 JAK2
- p1EpoRpJAK2 [cyt]: initial 0; UniProt O60674 JAK2; UniProt P01588 EPO; UniProt P19235 EPOR
- p2EpoRpJAK2 [cyt]: initial 0; UniProt P19235 EPOR; UniProt O60674 JAK2; UniProt P01588 EPO
- p12EpoRpJAK2 [cyt]: initial 0; UniProt O60674 JAK2; UniProt P19235 EPOR; UniProt P01588 EPO
- SHP1 [cyt]: initial 26.7236; UniProt P29350 PTPN6
- SHP1Act [cyt]: initial 0; UniProt P29350 PTPN6
- STAT5 [cyt]: initial 79.7242; UniProt P42229 STAT5A
- pSTAT5 [cyt]: initial 0; UniProt P42229 STAT5A
- npSTAT5 [nuc]: initial 0; UniProt P42229 STAT5A
- CISnRNA1 [nuc]: initial 0; UniProt Q9NSE2 CISH; EFO:0003738
- CISnRNA2 [nuc]: initial 0; EFO:0003738; UniProt Q9NSE2 CISH
- CISRNA [cyt]: initial 0; UniProt Q9NSE2 CISH; EFO:0003738
- CIS [cyt]: initial 0; UniProt Q9NSE2 CISH
- SOCS3 [cyt]: initial 0; UniProt O14543 SOCS3

Reactions
1. v_0: EpoRJAK2 [cyt] => EpoRpJAK2 [cyt]
   modifier: SOCS3 [cyt] (lowers the rate)
   rate = cyt * Function_for_v_0(Epo, EpoRJAK2, JAK2ActEpo, SOCS3, SOCS3Eqc, SOCS3Inh)
   GO:0016310
2. v_1: EpoRpJAK2 [cyt] => EpoRJAK2 [cyt]
   modifier: SHP1Act [cyt] (raises the rate)
   rate = cyt * Function_for_v_1(DeaEpoRJAKActSHP1, EpoRpJAK2, SHP1Act, SHP1ActEpoR)
   GO:0016311
3. v_2: EpoRpJAK2 [cyt] => p1EpoRpJAK2 [cyt]
   modifier: SOCS3 [cyt] (lowers the rate)
   rate = cyt * Function_for_v_2(EpoRActJAK2, EpoRpJAK2, SOCS3, SOCS3Eqc, SOCS3Inh)
   GO:0016310
4. v_3: EpoRpJAK2 [cyt] => p2EpoRpJAK2 [cyt]
   modifier: SOCS3 [cyt] (lowers the rate)
   rate = cyt * Function_for_v_3(EpoRActJAK2, EpoRpJAK2, SOCS3, SOCS3Eqc, SOCS3Inh)
   GO:0016310
5. v_4: p1EpoRpJAK2 [cyt] => p12EpoRpJAK2 [cyt]
   modifier: SOCS3 [cyt] (lowers the rate)
   rate = cyt * Function_for_v_4(EpoRActJAK2, SOCS3, SOCS3Eqc, SOCS3Inh, p1EpoRpJAK2)
   GO:0016310
6. v_5: p2EpoRpJAK2 [cyt] => p12EpoRpJAK2 [cyt]
   modifier: SOCS3 [cyt] (lowers the rate)
   rate = cyt * Function_for_v_5(EpoRActJAK2, SOCS3, SOCS3Eqc, SOCS3Inh, p2EpoRpJAK2)
   GO:0016310
7. v_6: p1EpoRpJAK2 [cyt] => EpoRJAK2 [cyt]
   modifier: SHP1Act [cyt] (raises the rate)
   rate = cyt * Function_for_v_6(DeaEpoRJAKActSHP1, SHP1Act, SHP1ActEpoR, p1EpoRpJAK2)
   GO:0016311
8. v_7: p2EpoRpJAK2 [cyt] => EpoRJAK2 [cyt]
   modifier: SHP1Act [cyt] (raises the rate)
   rate = cyt * Function_for_v_7(DeaEpoRJAKActSHP1, SHP1Act, SHP1ActEpoR, p2EpoRpJAK2)
   GO:0016311
9. v_8: p12EpoRpJAK2 [cyt] => EpoRJAK2 [cyt]
   modifier: SHP1Act [cyt] (raises the rate)
   rate = cyt * Function_for_v_8(DeaEpoRJAKActSHP1, SHP1Act, SHP1ActEpoR, p12EpoRpJAK2)
   GO:0016311
10. v_11: (nothing) => SHP1Act [cyt]
   modifiers: EpoRpJAK2 [cyt] (raises the rate), SHP1 [cyt] (raises the rate), p12EpoRpJAK2 [cyt] (raises the rate), p1EpoRpJAK2 [cyt] (raises the rate), p2EpoRpJAK2 [cyt] (raises the rate)
   rate = cyt * Function_for_v_11(EpoRpJAK2, SHP1, SHP1ActEpoR, p12EpoRpJAK2, p1EpoRpJAK2, p2EpoRpJAK2)
   GO:0010467
11. v_12: SHP1Act [cyt] => (nothing)
   rate = cyt * SHP1Dea * SHP1Act
12. v_13: STAT5 [cyt] => pSTAT5 [cyt]
   modifiers: EpoRpJAK2 [cyt] (raises the rate), SOCS3 [cyt] (lowers the rate), p12EpoRpJAK2 [cyt] (raises the rate), p1EpoRpJAK2 [cyt] (raises the rate), p2EpoRpJAK2 [cyt] (raises the rate)
   rate = cyt * Function_for_v_13(EpoRpJAK2, SOCS3, SOCS3Eqc, SOCS3Inh, STAT5, STAT5ActJAK2, p12EpoRpJAK2, p1EpoRpJAK2, p2EpoRpJAK2)
   GO:0016310
13. v_14: STAT5 [cyt] => pSTAT5 [cyt]
   modifiers: CIS [cyt] (lowers the rate), SOCS3 [cyt] (lowers the rate), p12EpoRpJAK2 [cyt] (raises the rate), p1EpoRpJAK2 [cyt] (raises the rate)
   rate = cyt * Function_for_v_14(CIS, CISEqc, CISInh, SOCS3, SOCS3Eqc, SOCS3Inh, STAT5, STAT5ActEpoR, p12EpoRpJAK2, p1EpoRpJAK2)
   GO:0016310
14. v_15: pSTAT5 [cyt] => npSTAT5 [nuc]
   rate = Function_for_v_15(STAT5Imp, cyt, pSTAT5)
   NCIT:C28506
15. v_16: npSTAT5 [nuc] => STAT5 [cyt]
   rate = Function_for_v_16(STAT5Exp, npSTAT5, nuc)
   GO:0016311
16. v_17: (nothing) => CISnRNA1 [nuc]
   modifier: npSTAT5 [nuc] (raises the rate)
   rate = nuc * Function_for_v_17(ActD, CISRNAEqc, CISRNATurn, npSTAT5)
   NCIT:C17208
17. v_18: CISnRNA1 [nuc] => CISnRNA2 [nuc]
   rate = nuc * CISRNADelay * CISnRNA1
   GO:0016556
18. v_19: CISnRNA2 [nuc] => CISRNA [cyt]
   rate = Function_for_v_19(CISRNADelay, CISnRNA2, nuc)
   GO:0016556
19. v_20: CISRNA [cyt] => (nothing)
   rate = cyt * CISRNATurn * CISRNA
20. v_21: (nothing) => CIS [cyt]
   modifier: CISRNA [cyt] (raises the rate)
   rate = cyt * Function_for_v_21(CISEqc, CISRNA, CISTurn)
   GO:0006412
21. v_22: CIS [cyt] => (nothing)
   rate = cyt * CISTurn * CIS
22. v_23: (nothing) => SOCS3 [cyt]
   modifier: npSTAT5 [nuc] (raises the rate)
   rate = Function_for_v_23(ActD, SOCS3Eqc, SOCS3Turn, cyt, npSTAT5)
   NCIT:C17208
23. v_24: SOCS3 [cyt] => (nothing)
   rate = cyt * SOCS3Turn * SOCS3
24. v_25: (nothing) => SOCS3 [cyt]
   rate = cyt * Function_for_v_25(SOCS3Eqc, SOCS3EqcOE, SOCS3Turn, SOCS3oe)
   GO:0006412

Rules and equations
- Epo = epo_level
- Total_STAT5 = STAT5 + pSTAT5 + 0.275 * npSTAT5
- measuralbe_pSTAT5 = pSTAT5 / Total_STAT5 * 100
- _pSTAT5_Total_STAT5 = pSTAT5 / Total_STAT5 * 100

Functions
- Function_for_v_5(EpoRActJAK2, SOCS3, SOCS3Eqc, SOCS3Inh, p2EpoRpJAK2) = EpoRActJAK2 * p2EpoRpJAK2 / (SOCS3 * SOCS3Inh / SOCS3Eqc + 1)
- Function_for_v_21(CISEqc, CISRNA, CISTurn) = CISRNA * CISEqc * CISTurn
- Function_for_v_0(Epo, EpoRJAK2, JAK2ActEpo, SOCS3, SOCS3Eqc, SOCS3Inh) = Epo * EpoRJAK2 * JAK2ActEpo / (SOCS3 * SOCS3Inh / SOCS3Eqc + 1)
- Function_for_v_13(EpoRpJAK2, SOCS3, SOCS3Eqc, SOCS3Inh, STAT5, STAT5ActJAK2, p12EpoRpJAK2, p1EpoRpJAK2, p2EpoRpJAK2) = STAT5 * STAT5ActJAK2 * (EpoRpJAK2 + p12EpoRpJAK2 + p1EpoRpJAK2 + p2EpoRpJAK2) / (SOCS3 * SOCS3Inh / SOCS3Eqc + 1)
- Function_for_v_25(SOCS3Eqc, SOCS3EqcOE, SOCS3Turn, SOCS3oe) = SOCS3oe * SOCS3Eqc * SOCS3Turn * SOCS3EqcOE
- Function_for_v_1(DeaEpoRJAKActSHP1, EpoRpJAK2, SHP1Act, SHP1ActEpoR) = DeaEpoRJAKActSHP1 * EpoRpJAK2 * SHP1Act / SHP1ActEpoR
- Function_for_v_6(DeaEpoRJAKActSHP1, SHP1Act, SHP1ActEpoR, p1EpoRpJAK2) = DeaEpoRJAKActSHP1 * SHP1Act * p1EpoRpJAK2 / SHP1ActEpoR
- Function_for_v_8(DeaEpoRJAKActSHP1, SHP1Act, SHP1ActEpoR, p12EpoRpJAK2) = DeaEpoRJAKActSHP1 * SHP1Act * p12EpoRpJAK2 / SHP1ActEpoR
- Function_for_v_7(DeaEpoRJAKActSHP1, SHP1Act, SHP1ActEpoR, p2EpoRpJAK2) = DeaEpoRJAKActSHP1 * SHP1Act * p2EpoRpJAK2 / SHP1ActEpoR
- Function_for_v_11(EpoRpJAK2, SHP1, SHP1ActEpoR, p12EpoRpJAK2, p1EpoRpJAK2, p2EpoRpJAK2) = SHP1 * SHP1ActEpoR * (EpoRpJAK2 + p12EpoRpJAK2 + p1EpoRpJAK2 + p2EpoRpJAK2)
- Function_for_v_16(STAT5Exp, npSTAT5, nuc) = nuc * STAT5Exp * npSTAT5
- Function_for_v_3(EpoRActJAK2, EpoRpJAK2, SOCS3, SOCS3Eqc, SOCS3Inh) = 3 * EpoRpJAK2 * EpoRActJAK2 / (SOCS3 * SOCS3Inh / SOCS3Eqc + 1)
- Function_for_v_2(EpoRActJAK2, EpoRpJAK2, SOCS3, SOCS3Eqc, SOCS3Inh) = EpoRpJAK2 * EpoRActJAK2 / (SOCS3 * SOCS3Inh / SOCS3Eqc + 1)
- Function_for_v_14(CIS, CISEqc, CISInh, SOCS3, SOCS3Eqc, SOCS3Inh, STAT5, STAT5ActEpoR, p12EpoRpJAK2, p1EpoRpJAK2) = STAT5 * STAT5ActEpoR * (p12EpoRpJAK2 + p1EpoRpJAK2)^2 / ((SOCS3 * SOCS3Inh / SOCS3Eqc + 1) * (CIS * CISInh / CISEqc + 1))
- Function_for_v_19(CISRNADelay, CISnRNA2, nuc) = nuc * CISnRNA2 * CISRNADelay
- Function_for_v_17(ActD, CISRNAEqc, CISRNATurn, npSTAT5) = (-CISRNAEqc) * CISRNATurn * npSTAT5 * (ActD - 1)
- Function_for_v_15(STAT5Imp, cyt, pSTAT5) = cyt * STAT5Imp * pSTAT5
- Function_for_v_23(ActD, SOCS3Eqc, SOCS3Turn, cyt, npSTAT5) = cyt * (-SOCS3Eqc) * SOCS3Turn * npSTAT5 * (ActD - 1)
- Function_for_v_4(EpoRActJAK2, SOCS3, SOCS3Eqc, SOCS3Inh, p1EpoRpJAK2) = 3 * EpoRActJAK2 * p1EpoRpJAK2 / (SOCS3 * SOCS3Inh / SOCS3Eqc + 1)

Parameters
ActD = 0; CISEqc = 0.767539; CISInh = 4.3834e+08; CISRNADelay = 0.119845; CISRNAEqc = 1; CISRNATurn = 0.119809; CISTurn = 0.0178233; DeaEpoRJAKActSHP1 = 0.00088591; EpoRActJAK2 = 0.326238; JAK2ActEpo = 0.052077; SHP1ActEpoR = 1; SHP1Dea = 0.00557393
SOCS3Eqc = 0.162494; SOCS3EqcOE = 828.062; SOCS3Inh = 0.0103414; SOCS3Turn = 0.0806005; SOCS3oe = 0; STAT5ActEpoR = 0.299137; STAT5ActJAK2 = 0.0513254; STAT5Exp = 0.0112157; STAT5Imp = 0.0404763; epo_level = 20; init_EpoRJAK2 = 3.97505; init_SHP1 = 26.7236
init_STAT5 = 79.7242

Initial assignments
- EpoRJAK2 = init_EpoRJAK2
- EpoRpJAK2 = 0
- p1EpoRpJAK2 = 0
- p2EpoRpJAK2 = 0
- p12EpoRpJAK2 = 0
- SHP1 = init_SHP1
- SHP1Act = 0
- STAT5 = init_STAT5
- pSTAT5 = 0
- npSTAT5 = 0
- CISnRNA1 = 0
- CISnRNA2 = 0
- CISRNA = 0
- CIS = 0
- SOCS3 = 0

This is Adlung2021 - Cell-to-cell variability in JAK2/STAT5 pathway (BioModels BIOMD0000001077).

Organism: Homo sapiens
Publication: PMID 34380040
Annotated as: GO:0038162, GO:0046427

A mathematical model for cell-to-cell variability in JAK2/STAT5 pathway components and cytoplasmic volumes defines survival threshold in erythroid progenitor cells